MetaCyc pathway: L-aspartate degradation I

1 reaction in ModelSEED biochemistry, ordered through shared intermediates.

1. rxn00260 | L-Aspartate:2-oxoglutarate aminotransferase | 2-Oxoglutarate + L-Aspartate <=> L-Glutamate + Oxaloacetate | EC 2.6.1.1; dG'0 1.1 +/- 0.1 kcal/mol (openTECR)

Classes: L-aspartate Degradation; L-aspartate Biosynthesis; L-asparagine Degradation; L-threonine Biosynthesis; L-methionine De Novo Biosynthesis; L-isoleucine Biosynthesis; L-glutamate Degradation; ; L-methionine Biosynthesis; ; Proteinogenic Amino Acid Biosynthesis; Amino Acid Biosynthesis; Proteinogenic Amino Acid Degradation; Amino Acid Degradation; Metabolic Clusters; Generation of Precursor Metabolite and Energy; Degradation/Utilization/Assimilation

Contained in: L-aspartate degradation II; L-glutamate degradation II; L-asparagine degradation III (mammalian); superpathway of L-aspartate and L-asparagine biosynthesis; superpathway of L-threonine biosynthesis; C4 photosynthetic carbon assimilation cycle, NAD-ME type; anaerobic energy metabolism (invertebrates, cytosol); C4 photosynthetic carbon assimilation cycle, PEPCK type; partial TCA cycle (obligate autotrophs); superpathway of L-methionine biosynthesis (transsulfuration); superpathway of L-isoleucine biosynthesis I; superpathway of L-methionine biosynthesis (by sulfhydrylation)